MNXR103970: Prostaglandin-A1 Delta-Isomerase

Reaction: prostaglandin B2 (MNXM727777) = prostaglandin C2 (MNXM7703)
Mass and charge balanced.
EC numbers: 5.3.3

The same reaction in each source database:
- BiGG RE3567C (Prostaglandin-A1 Delta-Isomerase): Prostaglandin-b2 = Prostaglandin-c2
- KEGG R05057: Prostaglandin B2 <=> Prostaglandin C2
- MetaCyc RXN-22184: prostaglandin C2 => prostaglandin B2
- Rhea 50544: prostaglandin C2 = prostaglandin B2
- ModelSEED rxn03429 (R05057): PGB2 = PGC2
